FUT3 (Homo sapiens): relations recorded in Comparative Toxicogenomics Database
Pathway Commons computed the links between genes from records about chemicals. Many just mean that two genes share a chemical or a treatment in the cited papers.

FUT3 has its expression controlled by TGFB1 [PMID 30165855].
FUT3 is affected by (+)-catechin [PMID 24763279]; 17beta-estradiol [PMID 23019147, 30165855]; 5-aza-2'-deoxycytidine [PMID 16427187]; Lactic Acid [PMID 30851411]; Resveratrol [PMID 23557933]; avobenzone [PMID 31016361]; benzo[a]pyrene [PMID 27901495]; bis(2-chloroethyl) sulfide [PMID 25102026]; cadmium atom [PMID 21120746]; calcitriol [PMID 21592394]; ethylparaben [PMID 37690743]; folic acid [PMID 21867686]; formaldehyde [PMID 27664576, 27905399]; genistein [PMID 23019147]; hydroquinone [PMID 31256213]; leflunomide [PMID 28988120]; naphthoquinone [PMID 23811387]; nickel atom [PMID 25583101]; propanal [PMID 26079696]; silicon dioxide [PMID 23806026, 25895662]; sodium arsenite [PMID 34032870]; testosterone [PMID 21592394, 33359661]; valproic acid [PMID 29154799].